Hormad2 (MGI:MGI:1923078)
GO-CAM causal activity model. Organism: Mus musculus.

Other statements:
- Hormad2 (located in synaptonemal complex) [direct assay: PMID 22854038]